Tetradecanoylphorbol Acetate (part 4 of 9)
Mus musculus, Comparative Toxicogenomics Database, MeSH D013755

- corosolic acid inhibits the reaction [Tetradecanoylphorbol Acetate results in increased expression of IL22 mRNA] (PMID 26513295)
- maslinic acid inhibits the reaction [Tetradecanoylphorbol Acetate results in increased expression of IL22 mRNA] (PMID 26513295)
- Oleanolic Acid inhibits the reaction [Tetradecanoylphorbol Acetate results in increased expression of IL22 mRNA] (PMID 26513295)
- 1,1,1,3,3,3-hexafluoro-2-(2-fluoro-4'-((4-(pyridin-4-ylmethyl)piperazin-1-yl)methyl)-(1,1'-biphenyl)-4-yl)propan-2-ol inhibits the reaction [[Tetradecanoylphorbol Acetate co-treated with Ionomycin] results in increased expression of IL23R mRNA] (PMID 22292739)
- Digoxin inhibits the reaction [[Tetradecanoylphorbol Acetate co-treated with Ionomycin] results in increased expression of IL23R mRNA] (PMID 22292739)
- [Tetradecanoylphorbol Acetate co-treated with Ionomycin] results in increased expression of IL23R mRNA (PMID 22292739)
- 2-tert-butylhydroquinone inhibits the reaction [[Tetradecanoylphorbol Acetate co-treated with Ionomycin] results in increased expression of IL2RA protein] (PMID 30171972)
- Acetylcysteine inhibits the reaction [di-2-pyridylketone-4,4-dimethyl-3-thiosemicarbazone inhibits the reaction [[Tetradecanoylphorbol Acetate co-treated with Ionomycin] results in increased expression of IL2RA protein]] (PMID 23134680)
- bathocuproine sulfonate inhibits the reaction [di-2-pyridylketone-4,4-dimethyl-3-thiosemicarbazone inhibits the reaction [[Tetradecanoylphorbol Acetate co-treated with Ionomycin] results in increased expression of IL2RA protein]] (PMID 23134680)
- di-2-pyridylketone-4,4-dimethyl-3-thiosemicarbazone inhibits the reaction [[Tetradecanoylphorbol Acetate co-treated with Ionomycin] results in increased expression of IL2RA mRNA] (PMID 23134680)
- di-2-pyridylketone-4,4-dimethyl-3-thiosemicarbazone inhibits the reaction [[Tetradecanoylphorbol Acetate co-treated with Ionomycin] results in increased expression of IL2RA protein] (PMID 23134680)
- lactacystin inhibits the reaction [[Tetradecanoylphorbol Acetate co-treated with Ionomycin] results in increased expression of IL2RA mRNA] (PMID 22398747)
- [Tetradecanoylphorbol Acetate co-treated with Ionomycin] results in increased expression of IL2RA mRNA (PMID 22398747, 23134680)
- [Tetradecanoylphorbol Acetate co-treated with Ionomycin] results in increased expression of IL2RA protein (PMID 23134680, 30171972)
- tetrathiomolybdate inhibits the reaction [di-2-pyridylketone-4,4-dimethyl-3-thiosemicarbazone inhibits the reaction [[Tetradecanoylphorbol Acetate co-treated with Ionomycin] results in increased expression of IL2RA protein]] (PMID 23134680)
- Cyclosporine inhibits the reaction [[Calcimycin co-treated with Tetradecanoylphorbol Acetate] results in increased expression of IL3 protein] (PMID 1376361)
- Sirolimus inhibits the reaction [Tacrolimus inhibits the reaction [[Tetradecanoylphorbol Acetate co-treated with Calcimycin] results in increased expression of IL3 protein]] (PMID 1376361)
- Tacrolimus inhibits the reaction [[Calcimycin co-treated with Tetradecanoylphorbol Acetate] results in increased expression of IL3 protein] (PMID 1376361)
- [Tetradecanoylphorbol Acetate co-treated with Calcimycin] results in increased expression of IL3 protein (PMID 1376361)
- 6-methoxyflavone inhibits the reaction [[Tetradecanoylphorbol Acetate co-treated with Ionomycin] promotes the reaction [NFATC2 protein binds to IL4 promoter]] (PMID 25114106)
- 6-methoxyflavone inhibits the reaction [[Tetradecanoylphorbol Acetate co-treated with Ionomycin] results in increased expression of IL4 mRNA] (PMID 25114106)
- 6-methoxyflavone inhibits the reaction [[Tetradecanoylphorbol Acetate co-treated with Ionomycin] results in increased expression of IL4 protein] (PMID 25114106)
- bisphenol A promotes the reaction [[[Tetradecanoylphorbol Acetate co-treated with Ionomycin] promotes the reaction [NFATC3 protein binds to IL4 promoter]] which results in increased expression of IL4 mRNA] (PMID 12709020, 12709020)
- [Cyclosporine co-treated with Ionomycin co-treated with Tetradecanoylphorbol Acetate] results in decreased expression of IL4 protein (PMID 15588918)
- deoxynivalenol promotes the reaction [[Tetradecanoylphorbol Acetate co-treated with Ionomycin] results in increased expression of IL4 mRNA] (PMID 8658534)
- deoxynivalenol promotes the reaction [[Tetradecanoylphorbol Acetate co-treated with Ionomycin] results in increased expression of IL4 protein] (PMID 8658534)
- Dimaprit inhibits the reaction [[Tetradecanoylphorbol Acetate co-treated with Ionomycin] results in increased expression of IL4 protein] (PMID 19277450)
- Famotidine inhibits the reaction [Dimaprit inhibits the reaction [[Tetradecanoylphorbol Acetate co-treated with Ionomycin] results in increased expression of IL4 protein]] (PMID 19277450)
- Histamine inhibits the reaction [[Tetradecanoylphorbol Acetate co-treated with Ionomycin] results in increased expression of IL4 protein] (PMID 19277450)
- lactacystin inhibits the reaction [[Tetradecanoylphorbol Acetate co-treated with Ionomycin] results in increased expression of IL4 mRNA] (PMID 22398747)
- nonylphenol promotes the reaction [[[Tetradecanoylphorbol Acetate co-treated with Ionomycin] promotes the reaction [NFATC3 protein binds to IL4 promoter]] which results in increased expression of IL4 mRNA] (PMID 12709020, 12709020)
- [Pentamidine co-treated with Ionomycin co-treated with Tetradecanoylphorbol Acetate] results in decreased expression of IL4 protein (PMID 15588918)
- [PSMB8 protein co-treated with PSMB10 protein] affects the reaction [[Tetradecanoylphorbol Acetate co-treated with Ionomycin] results in increased expression of IL4 mRNA] (PMID 22398747)
- [Sirolimus co-treated with Ionomycin co-treated with Tetradecanoylphorbol Acetate] results in decreased expression of IL4 protein (PMID 15588918)
- [Tetradecanoylphorbol Acetate co-treated with Ionomycin] promotes the reaction [NFATC2 protein binds to IL4 promoter] (PMID 25114106)
- [Tetradecanoylphorbol Acetate co-treated with Ionomycin] promotes the reaction [NFATC3 protein binds to IL4 promoter] (PMID 12709020)
- [[Tetradecanoylphorbol Acetate co-treated with Ionomycin] promotes the reaction [NFATC3 protein binds to IL4 promoter]] which results in increased expression of IL4 mRNA (PMID 12709020, 12709020)
- [Tetradecanoylphorbol Acetate co-treated with Ionomycin] results in increased expression of IL4 mRNA (PMID 22398747, 25114106)
- [Tetradecanoylphorbol Acetate co-treated with Ionomycin] results in increased expression of IL4 protein (PMID 19277450, 25114106)
- [Toluene 2,4-Diisocyanate co-treated with Ionomycin co-treated with Tetradecanoylphorbol Acetate] results in increased expression of IL4 protein (PMID 15588918)
- deoxynivalenol promotes the reaction [[Tetradecanoylphorbol Acetate co-treated with Ionomycin] results in increased expression of IL5 mRNA] (PMID 8658534)
- deoxynivalenol promotes the reaction [[Tetradecanoylphorbol Acetate co-treated with Ionomycin] results in increased expression of IL5 protein] (PMID 8658534)
- [9,10-Dimethyl-1,2-benzanthracene co-treated with Tetradecanoylphorbol Acetate] results in increased expression of IL6 protein (PMID 32662567)
- beta-elemene inhibits the reaction [[9,10-Dimethyl-1,2-benzanthracene co-treated with Tetradecanoylphorbol Acetate] results in increased expression of IL6 protein] (PMID 32662567)
- decursin inhibits the reaction [Tetradecanoylphorbol Acetate results in increased expression of IL6 protein] (PMID 31351099)
- Eugenol inhibits the reaction [[Tetradecanoylphorbol Acetate co-treated with 9,10-Dimethyl-1,2-benzanthracene] results in increased secretion of IL6 protein] (PMID 20043298)
- [Genistein co-treated with daidzein] inhibits the reaction [Tetradecanoylphorbol Acetate results in increased expression of IL6 protein] (PMID 22981962)
- geraniol inhibits the reaction [Tetradecanoylphorbol Acetate results in increased expression of IL6 protein] (PMID 23399806)
- [Glucaric Acid co-treated with Resveratrol] inhibits the reaction [[Tetradecanoylphorbol Acetate co-treated with 9,10-Dimethyl-1,2-benzanthracene] results in increased expression of IL6 mRNA] (PMID 23835587)
- [Glucaric Acid co-treated with Ursolic Acid] inhibits the reaction [[Tetradecanoylphorbol Acetate co-treated with 9,10-Dimethyl-1,2-benzanthracene] results in increased expression of IL6 mRNA] (PMID 23835587)
- Glucaric Acid inhibits the reaction [[Tetradecanoylphorbol Acetate co-treated with 9,10-Dimethyl-1,2-benzanthracene] results in increased expression of IL6 mRNA] (PMID 23835587)
- Phycocyanin inhibits the reaction [Tetradecanoylphorbol Acetate results in increased expression of IL6 mRNA] (PMID 22986104)
- Phycocyanin inhibits the reaction [Tetradecanoylphorbol Acetate results in increased expression of IL6 protein] (PMID 22986104)
- Resveratrol inhibits the reaction [[Tetradecanoylphorbol Acetate co-treated with 9,10-Dimethyl-1,2-benzanthracene] results in increased expression of IL6 mRNA] (PMID 23835587)
- SELENOS affects the reaction [Tetradecanoylphorbol Acetate results in increased secretion of IL6 protein] (PMID 16227999)
- SGA 360 inhibits the reaction [Tetradecanoylphorbol Acetate results in increased expression of IL6 mRNA] (PMID 20423157)
- tamibarotene inhibits the reaction [Tetradecanoylphorbol Acetate results in increased expression of IL6 mRNA] (PMID 16484594)
- tamibarotene inhibits the reaction [Tetradecanoylphorbol Acetate results in increased secretion of IL6 protein] (PMID 16484594)
- [Tetradecanoylphorbol Acetate co-treated with 9,10-Dimethyl-1,2-benzanthracene] results in increased expression of IL6 mRNA (PMID 23835587)
- [Tetradecanoylphorbol Acetate co-treated with 9,10-Dimethyl-1,2-benzanthracene] results in increased secretion of IL6 protein (PMID 20043298)
- [Tetradecanoylphorbol Acetate co-treated with [Cadmium Chloride results in increased abundance of Cadmium]] affects the expression of IL6 mRNA (PMID 31904401)
- [Tetradecanoylphorbol Acetate co-treated with Ionomycin] results in increased expression of IL6 mRNA (PMID 22398747)
- Ursolic Acid inhibits the reaction [[Tetradecanoylphorbol Acetate co-treated with 9,10-Dimethyl-1,2-benzanthracene] results in increased expression of IL6 mRNA] (PMID 23835587)
- [Tetradecanoylphorbol Acetate co-treated with Glucose] results in increased secretion of INS1 protein (PMID 30761839)
- [Methylnitronitrosoguanidine co-treated with Tetradecanoylphorbol Acetate] results in decreased expression of IRAK1 mRNA (PMID 19840844)
- [Tetradecanoylphorbol Acetate co-treated with [Cadmium Chloride results in increased abundance of Cadmium]] affects the expression of IRAK3 mRNA (PMID 31904401)
- Tetradecanoylphorbol Acetate inhibits the reaction [TRH protein results in increased activity of IREB2 protein] (PMID 10889193)
- [Tetradecanoylphorbol Acetate co-treated with [Cadmium Chloride results in increased abundance of Cadmium]] affects the expression of ISG15 mRNA (PMID 31904401)
- [Methylcholanthrene co-treated with Tetradecanoylphorbol Acetate] results in increased expression of ITGA7 mRNA (PMID 23519560)
- Dexamethasone inhibits the reaction [Tetradecanoylphorbol Acetate results in increased expression of ITGAM protein] (PMID 29458014)
- augustic acid inhibits the reaction [Tetradecanoylphorbol Acetate results in increased phosphorylation of JUN protein] (PMID 26513295)
- Chlorogenic Acid inhibits the reaction [Tetradecanoylphorbol Acetate results in increased activity of JUN protein] (PMID 15944151)
- corosolic acid analog inhibits the reaction [Tetradecanoylphorbol Acetate results in decreased expression of JUN protein] (PMID 26513295)
- corosolic acid analog inhibits the reaction [Tetradecanoylphorbol Acetate results in increased phosphorylation of JUN protein] (PMID 26513295)
- corosolic acid inhibits the reaction [Tetradecanoylphorbol Acetate results in increased phosphorylation of JUN protein] (PMID 26513295)
- GFX 109203x inhibits the reaction [Tetradecanoylphorbol Acetate promotes the reaction [Bucladesine results in increased expression of JUN protein]] (PMID 18755854)
- GFX 109203x inhibits the reaction [Tetradecanoylphorbol Acetate results in increased expression of and results in increased phosphorylation of JUN protein] (PMID 18755854)
- [Glucaric Acid co-treated with Resveratrol] inhibits the reaction [[Tetradecanoylphorbol Acetate co-treated with 9,10-Dimethyl-1,2-benzanthracene] results in increased expression of JUN protein] (PMID 23835587)
- [Glucaric Acid co-treated with Ursolic Acid] inhibits the reaction [[Tetradecanoylphorbol Acetate co-treated with 9,10-Dimethyl-1,2-benzanthracene] results in increased expression of JUN protein] (PMID 23835587)
- Glucaric Acid inhibits the reaction [[Tetradecanoylphorbol Acetate co-treated with 9,10-Dimethyl-1,2-benzanthracene] results in increased expression of JUN protein] (PMID 23835587)
- Heparin inhibits the reaction [Tetradecanoylphorbol Acetate results in increased activity of JUN protein] (PMID 1730747)
- maslinic acid analog inhibits the reaction [Tetradecanoylphorbol Acetate results in decreased expression of JUN protein] (PMID 26513295)
- maslinic acid analog inhibits the reaction [Tetradecanoylphorbol Acetate results in increased phosphorylation of JUN protein] (PMID 26513295)
- maslinic acid inhibits the reaction [Tetradecanoylphorbol Acetate results in increased phosphorylation of JUN protein] (PMID 26513295)
- morusin inhibits the reaction [Tetradecanoylphorbol Acetate results in increased activity of JUN protein] (PMID 28108223)
- N-(2-(4-bromocinnamylamino)ethyl)-5-isoquinolinesulfonamide inhibits the reaction [Tetradecanoylphorbol Acetate promotes the reaction [Bucladesine results in increased expression of JUN protein]] (PMID 18755854)
- Pentosan Sulfuric Polyester inhibits the reaction [Tetradecanoylphorbol Acetate results in increased activity of JUN protein] (PMID 1730747)
- piperine inhibits the reaction [Tetradecanoylphorbol Acetate affects the localization of JUN protein] (PMID 22542552)
- PRKD1 protein promotes the reaction [Tetradecanoylphorbol Acetate promotes the reaction [JUN protein modified form binds to STAR promoter]] (PMID 21047949)
- PRKD1 protein promotes the reaction [Tetradecanoylphorbol Acetate results in increased expression of and results in increased phosphorylation of JUN protein] (PMID 21047949)
- pterostilbene inhibits the reaction [Tetradecanoylphorbol Acetate results in increased activity of JUN protein] (PMID 18551458)
- Resveratrol inhibits the reaction [[Tetradecanoylphorbol Acetate co-treated with 9,10-Dimethyl-1,2-benzanthracene] results in increased expression of JUN protein] (PMID 23835587)
- Resveratrol inhibits the reaction [Tetradecanoylphorbol Acetate results in increased activity of JUN protein] (PMID 18551458)
- Resveratrol inhibits the reaction [Tetradecanoylphorbol Acetate results in increased expression of JUN] (PMID 26100520)
- Resveratrol promotes the reaction [Ursolic Acid inhibits the reaction [Tetradecanoylphorbol Acetate results in increased expression of JUN]] (PMID 26100520)
- SOD2 protein inhibits the reaction [Tetradecanoylphorbol Acetate results in increased expression of JUN mRNA] (PMID 9067545)
- [Tetradecanoylphorbol Acetate co-treated with 9,10-Dimethyl-1,2-benzanthracene] results in increased expression of JUN protein (PMID 23835587)
- Tetradecanoylphorbol Acetate promotes the reaction [Bucladesine results in increased expression of and results in increased phosphorylation of JUN protein] (PMID 19282384)
- Tetradecanoylphorbol Acetate promotes the reaction [Bucladesine results in increased expression of JUN protein] (PMID 18755854)
- Tetradecanoylphorbol Acetate promotes the reaction [JUN protein modified form binds to STAR promoter] (PMID 18755854, 21047949)
- Tetradecanoylphorbol Acetate results in increased expression of and results in increased phosphorylation of JUN protein (PMID 18755854, 21047949)
- TGFB1 affects the reaction [Tetradecanoylphorbol Acetate results in increased phosphorylation of JUN protein] (PMID 20172950)
- Ursolic Acid inhibits the reaction [[Tetradecanoylphorbol Acetate co-treated with 9,10-Dimethyl-1,2-benzanthracene] results in increased expression of JUN protein] (PMID 23835587)
- Ursolic Acid inhibits the reaction [Tetradecanoylphorbol Acetate results in increased expression of JUN] (PMID 26100520)
- Ursolic Acid promotes the reaction [Resveratrol inhibits the reaction [Tetradecanoylphorbol Acetate results in increased expression of JUN]] (PMID 26100520)
- Tetradecanoylphorbol Acetate inhibits the reaction [Calcimycin results in increased expression of JUNB mRNA] (PMID 1932749)
- [sodium arsenite co-treated with Tetradecanoylphorbol Acetate] results in increased expression of KRAS mRNA (PMID 16368122)
- [sodium arsenite co-treated with Tetradecanoylphorbol Acetate] results in increased expression of KRAS protein (PMID 16368122)
- [sodium arsenite co-treated with Tetradecanoylphorbol Acetate] results in increased expression of KRT18 mRNA (PMID 16368122)
- [sodium arsenite co-treated with Tetradecanoylphorbol Acetate] results in increased expression of KRT8 mRNA (PMID 16368122)
- [sodium arsenite co-treated with Tetradecanoylphorbol Acetate] results in increased expression of KRT8 protein (PMID 16368122)
- [Methylcholanthrene co-treated with Tetradecanoylphorbol Acetate] results in increased expression of LAMA5 mRNA (PMID 23519560)
- [Methylcholanthrene co-treated with Tetradecanoylphorbol Acetate] results in increased expression of LAMC2 mRNA (PMID 23519560)
- [Methylcholanthrene co-treated with Tetradecanoylphorbol Acetate] results in decreased expression of LEF1 mRNA (PMID 23519560)
- [Methylnitronitrosoguanidine co-treated with Tetradecanoylphorbol Acetate] results in increased expression of LGALS3 mRNA (PMID 19840844)
- [Tetradecanoylphorbol Acetate co-treated with Benzo(a)pyrene co-treated with Particulate Matter] results in increased expression of LGALS8 mRNA (PMID 18353537)
- [Tetradecanoylphorbol Acetate co-treated with Benzo(a)pyrene co-treated with Vehicle Emissions] results in increased expression of LGALS8 mRNA (PMID 18353537)
- [Methylnitronitrosoguanidine co-treated with Tetradecanoylphorbol Acetate] results in decreased expression of LOX mRNA (PMID 19840844)
- [Methylnitronitrosoguanidine co-treated with Tetradecanoylphorbol Acetate] results in decreased expression of LPL mRNA (PMID 19840844)
- [Tetradecanoylphorbol Acetate co-treated with [Cadmium Chloride results in increased abundance of Cadmium]] affects the expression of LUM mRNA (PMID 31904401)
- corosolic acid inhibits the reaction [Tetradecanoylphorbol Acetate results in decreased methylation of MADD gene] (PMID 32135139)
- [Methylcholanthrene co-treated with Tetradecanoylphorbol Acetate] results in increased expression of MAGI1 mRNA (PMID 23519560)
- 3,5,3',4',5'-pentahydroxy-stilbene inhibits the reaction [Tetradecanoylphorbol Acetate results in increased activity of MAP2K1 protein] (PMID 18767048)
- geldanamycin inhibits the reaction [Tetradecanoylphorbol Acetate results in increased activity of MAP2K1 protein] (PMID 8816498)
- myricetin inhibits the reaction [Tetradecanoylphorbol Acetate results in increased activity of MAP2K1 protein] (PMID 17693661)
- Chlorogenic Acid inhibits the reaction [Tetradecanoylphorbol Acetate results in increased phosphorylation of MAP2K4 protein] (PMID 15944151)
- [Methylnitronitrosoguanidine co-treated with Tetradecanoylphorbol Acetate] results in increased expression of MAP3K12 mRNA (PMID 19840844)
- 2-(2-amino-3-methoxyphenyl)-4H-1-benzopyran-4-one inhibits the reaction [Tetradecanoylphorbol Acetate results in increased phosphorylation of MAPK1 protein] (PMID 19945525)
- AG 1879 inhibits the reaction [[Tetradecanoylphorbol Acetate co-treated with Capsaicin] results in increased phosphorylation of MAPK1 protein] (PMID 20660715)
- bisindolylmaleimide I inhibits the reaction [Tetradecanoylphorbol Acetate results in increased phosphorylation of MAPK1 protein] (PMID 12083801, 14511371)
- chelerythrine inhibits the reaction [Tetradecanoylphorbol Acetate results in increased phosphorylation of and results in increased activity of MAPK1 protein] (PMID 10037446)
- chelerythrine inhibits the reaction [Tetradecanoylphorbol Acetate results in increased phosphorylation of MAPK1 protein] (PMID 14511371)
- Chlorogenic Acid inhibits the reaction [Tetradecanoylphorbol Acetate results in increased phosphorylation of MAPK1 protein] (PMID 15944151)
- decursin inhibits the reaction [Tetradecanoylphorbol Acetate results in increased phosphorylation of MAPK1 protein] (PMID 31351099)
- geldanamycin inhibits the reaction [Tetradecanoylphorbol Acetate results in increased phosphorylation of and results in increased activity of MAPK1 protein] (PMID 8816498)
- geraniol inhibits the reaction [[Tetradecanoylphorbol Acetate co-treated with 9,10-Dimethyl-1,2-benzanthracene] results in increased phosphorylation of MAPK1 protein] (PMID 22760862)
- Go 6976 inhibits the reaction [Tetradecanoylphorbol Acetate results in increased phosphorylation of MAPK1 protein] (PMID 14511371)
- myricetin inhibits the reaction [Tetradecanoylphorbol Acetate results in increased phosphorylation of MAPK1 protein] (PMID 17693661)
- N-(2(R)-2-(hydroxamidocarbonylmethyl)-4-methylpentanoyl)-L-tryptophan methylamide inhibits the reaction [[Tetradecanoylphorbol Acetate co-treated with Capsaicin] results in increased phosphorylation of MAPK1 protein] (PMID 20660715)
- perillyl alcohol inhibits the reaction [Tetradecanoylphorbol Acetate results in increased phosphorylation of MAPK1 protein] (PMID 19161993)
- piperine inhibits the reaction [Tetradecanoylphorbol Acetate results in increased phosphorylation of MAPK1 protein] (PMID 22542552)
- PLD2 protein promotes the reaction [[Tetradecanoylphorbol Acetate co-treated with Ionomycin] results in increased phosphorylation of and results in increased activity of MAPK1 protein] (PMID 18423386)
- RAC2 protein affects the reaction [Tetradecanoylphorbol Acetate results in increased phosphorylation of MAPK1 protein] (PMID 11145705)
- Resveratrol inhibits the reaction [Tetradecanoylphorbol Acetate results in increased phosphorylation of MAPK1 protein] (PMID 16474181)
- Ro 31-8220 inhibits the reaction [Tetradecanoylphorbol Acetate results in increased phosphorylation of MAPK1 protein] (PMID 12083801)
- Ro 32-0432 inhibits the reaction [Tetradecanoylphorbol Acetate results in increased phosphorylation of MAPK1 protein] (PMID 14511371)
- RTKI cpd inhibits the reaction [[Tetradecanoylphorbol Acetate co-treated with Capsaicin] results in increased phosphorylation of MAPK1 protein] (PMID 20660715)
- SB 203580 promotes the reaction [Tetradecanoylphorbol Acetate results in increased phosphorylation of and results in increased activity of MAPK1 protein] (PMID 10993886)
- [Tetradecanoylphorbol Acetate co-treated with 9,10-Dimethyl-1,2-benzanthracene] results in increased phosphorylation of MAPK1 protein (PMID 22760862)
- [Tetradecanoylphorbol Acetate co-treated with Cadmium Chloride] results in increased phosphorylation of MAPK1 protein (PMID 27432484)
- [Tetradecanoylphorbol Acetate co-treated with Capsaicin] results in increased phosphorylation of MAPK1 protein (PMID 20660715)
- [Tetradecanoylphorbol Acetate co-treated with Ionomycin] results in increased phosphorylation of and results in increased activity of MAPK1 protein (PMID 18423386)
- Tetradecanoylphorbol Acetate inhibits the reaction [[Air Pollutants results in increased abundance of Particulate Matter] which results in decreased expression of MAPK1 protein modified form] (PMID 35608139)
- Tetradecanoylphorbol Acetate inhibits the reaction [NPY protein promotes the reaction [Phenylephrine results in increased phosphorylation of MAPK1 protein]] (PMID 10660688)
- Tetradecanoylphorbol Acetate inhibits the reaction [Phenylephrine results in increased phosphorylation of MAPK1 protein] (PMID 10660688)
- Tetradecanoylphorbol Acetate inhibits the reaction [taiwanin C results in decreased phosphorylation of MAPK1 protein] (PMID 26537528)
- Tetradecanoylphorbol Acetate promotes the reaction [Tetrachlorodibenzodioxin results in increased phosphorylation of and results in increased activity of MAPK1 protein] (PMID 10037446)
- Tetradecanoylphorbol Acetate results in increased phosphorylation of and results in increased activity of MAPK1 protein (PMID 10037446, 10993886, 15537826)
- U 0126 inhibits the reaction [[Tetradecanoylphorbol Acetate co-treated with Capsaicin] results in increased phosphorylation of MAPK1 protein] (PMID 20660715)
- U 0126 inhibits the reaction [Tetradecanoylphorbol Acetate promotes the reaction [Bucladesine results in increased phosphorylation of and results in increased activity of MAPK1 protein]] (PMID 19282384)
- zerumbone inhibits the reaction [Tetradecanoylphorbol Acetate results in increased phosphorylation of MAPK1 protein] (PMID 15122579)
- Chlorogenic Acid inhibits the reaction [Tetradecanoylphorbol Acetate results in increased phosphorylation of MAPK14 protein] (PMID 15944151)
- 1-Butanol affects the reaction [RACK1 protein affects the reaction [Tetradecanoylphorbol Acetate results in increased phosphorylation of and results in increased activity of MAPK3 protein]] (PMID 12782152)
- 2-(2-amino-3-methoxyphenyl)-4H-1-benzopyran-4-one inhibits the reaction [Tetradecanoylphorbol Acetate results in increased phosphorylation of MAPK3 protein] (PMID 19945525)
- AG 1879 inhibits the reaction [[Tetradecanoylphorbol Acetate co-treated with Capsaicin] results in increased phosphorylation of MAPK3 protein] (PMID 20660715)
- bisindolylmaleimide I inhibits the reaction [Tetradecanoylphorbol Acetate results in increased phosphorylation of MAPK3 protein] (PMID 12083801, 14511371)
- chelerythrine inhibits the reaction [Tetradecanoylphorbol Acetate results in increased phosphorylation of and results in increased activity of MAPK3 protein] (PMID 10037446)
- chelerythrine inhibits the reaction [Tetradecanoylphorbol Acetate results in increased phosphorylation of MAPK3 protein] (PMID 14511371)
- Chlorogenic Acid inhibits the reaction [Tetradecanoylphorbol Acetate results in increased phosphorylation of MAPK3 protein] (PMID 15944151)
- decursin inhibits the reaction [Tetradecanoylphorbol Acetate results in increased phosphorylation of MAPK3 protein] (PMID 31351099)
- geldanamycin inhibits the reaction [Tetradecanoylphorbol Acetate results in increased phosphorylation of and results in increased activity of MAPK3 protein] (PMID 8816498)
- geraniol inhibits the reaction [[Tetradecanoylphorbol Acetate co-treated with 9,10-Dimethyl-1,2-benzanthracene] results in increased phosphorylation of MAPK3 protein] (PMID 22760862)
- Go 6976 inhibits the reaction [Tetradecanoylphorbol Acetate results in increased phosphorylation of MAPK3 protein] (PMID 14511371)
